Organism: Escherichia coli K-12 MG1655
EC: 1.14.12.19
General function: Involved in iron ion binding
Specific function: Part of the multicomponent 3-phenylpropionate dioxygenase. Converts 3-phenylpropionic acid (PP) and cinnamic acid (CI) into 3-phenylpropionate-dihydrodiol (PP-dihydrodiol) and cinnamic acid-dihydrodiol (CI-dihydrodiol), respectively

## Pathways
Microbial metabolism in diverse environments (ec01120); Phenylalanine metabolism (ec00360)

## Metabolites
Cinnamic acid; cis-3-(3-Carboxyethenyl)-3,5-cyclohexadiene-1,2-diol; Cis-3-(3-carboxyethyl)-3,5-cyclohexadiene-1,2-diol; cis-3-(Carboxy-ethyl)-3,5-cyclo-hexadiene-1,2-diol; Hydrocinnamic acid; Hydrogen ion; NAD; NADH; Oxygen; Trans-2,3-Dihydroxycinnamate; trans-Cinnamic acid

## Gene Ontology
Function: 2 iron, 2 sulfur cluster binding; 3-phenylpropionate dioxygenase activity; binding; catalytic activity; cation binding; ion binding; iron ion binding; iron-sulfur cluster binding; metal cluster binding; metal ion binding; oxidoreductase activity; oxidoreductase activity, acting on paired donors, with incorporation or reduction of molecular oxygen; oxidoreductase activity, acting on paired donors, with incorporation or reduction of molecular oxygen, NADH or NADPH as one donor, and incorporation of two atoms of oxygen into one donor; transition metal ion binding
Process: aromatic compound catabolic process; cellular aromatic compound metabolic process; cellular metabolic process; metabolic process; oxidation reduction

## References
PMID 9278503, PMID 9603882, PMID 16738553, PMID 9205837

Protein: 3-phenylpropionate/cinnamic acid dioxygenase subunit alpha (hcaE, b2538, UniProt P0ABR5); also called Digoxigenin subunit alpha